Down-regulation of Krüppel-like factor-4 by microRNA-135a-5p promotes proliferation and metastasis in hepatocellular carcinoma by transforming growth factorB1
Down-regulation of Krüppel-like factor-4 by microRNA-135a-5p promotes proliferation and metastasis in hepatocellular carcinoma by transforming growth factor-β1. Shanshan Yao, et al. Oncotarget. 2016 Jul 5;7(27):42566-42578. PMC5173156, F6

Upon TGF-β1 stimulation, pri-miR-135a-5p expression is able to induce through Smad2/3 or Smad1/4 which is processed into mature miR-135a-5p. Then mature miR-135a-5p represses KLF4 expression by binding to the 3′-UTR of KLF4. And the decrease of KLF4 may further inhibit the expression of VDR. TGF-β1, miR-135a-5p and KLF4 have an impact on the EMT signaling pathway.

Automatic matches of the figure's words to Homo sapiens gene names (unchecked): VDR, CDH1, CDH2, KLF4
Automatic matches of the figure's words to Mus musculus gene names (unchecked): Ps, Vdr, Cdh1, Cdh2, Smad4, Smad1, Smad2, Smad3, Klf4
